regulation of bad phosphorylation

Organism: Homo sapiens
Source: BioCarta (as imported by the Pathway Interaction Database) badpathway

Outcomes:
- apoptosis: activators (+): BAD/BCL-XL
- apoptosis: activators (+): BAD/BCL-2

Steps (the source gives no order; links and order are inferred where one step's product is used by another):

1. Complex assembly
SCF-R (KIT) + SCF (KITLG) [extracellular region] → SCF/SCF-R
Where:
  SCF/SCF-R = complex of SCF-R (KIT), SCF (KITLG)
Next: step 2

2.
PI3K → PI3K {active}
Catalysed by: SCF/SCF-R
Where:
  PI3K = complex of PI3K regulatory subunit polypeptide 1 (PIK3R1), phosphatidylinositol-4,5-bisphosphate 3-kinase (PIK3CA)
  PI3K {active} = complex of PI3K regulatory subunit polypeptide 1 (PIK3R1), phosphatidylinositol-4,5-bisphosphate 3-kinase (PIK3CA)
Next: step 7

3. Complex assembly
IGF-1R (IGF1R) + IGF-1 (IGF1) [extracellular region] → IGF-1/IGF-1R
Where:
  IGF-1/IGF-1R = complex of IGF-1R (IGF1R), IGF-1 (IGF1)
Next: step 4

4.
PI3K → PI3K {active}
Catalysed by: IGF-1/IGF-1R
Next: step 7

5. Complex assembly
IL-3R + IL-3 (IL3) [extracellular region] → IL-3R-alpha/Colony stimulating factor 2 receptor beta/IL-3
Where:
  IL-3R = complex of Colony stimulating factor 2 receptor beta (CSF2RB), IL-3R-alpha (IL3RA)
  IL-3R-alpha/Colony stimulating factor 2 receptor beta/IL-3 = complex of IL-3 (IL3), Colony stimulating factor 2 receptor beta (CSF2RB), IL-3R-alpha (IL3RA)
Next: step 6

6.
PI3K → PI3K {active}
Catalysed by: IL-3R-alpha/Colony stimulating factor 2 receptor beta/IL-3
Next: step 7

7.
PIP2 → PIP3
Catalysed by: PI3K {active}
Inhibitors (-): ceramide
Next: step 8

8.
PDK-1 (PDPK1) → PDK-1 (PDPK1) {active}
Catalysed by: PIP3
Next: step 9

9.
AKT (AKT1) → AKT (AKT1) {active}
Catalysed by: PDK-1 (PDPK1) {active}
Next: step 13, step 18, step 16, apoptosis

10.
3',5'-cyclic amp synthetase (ADCY1) → 3',5'-cyclic amp synthetase (ADCY1) {active}
Catalysed by: Forskolin [extracellular region]
Next: step 11

11.
cyclic amp → cyclic amp {active}
Catalysed by: 3',5'-cyclic amp synthetase (ADCY1) {active}
Where:
  cyclic amp {active} = cyclic amp
Next: step 12

12.
PKA → PKA {active}
Catalysed by: cyclic amp {active}
Where:
  PKA = complex of PKA regulatory type II alpha (PRKAR2A), PKA regulatory type II beta (PRKAR2B), PKA catalytic gamma (PRKACG), PKA regulatory type I alpha (PRKAR1A), PKA catalytic beta (PRKACB), PKA regulatory type I beta (PRKAR1B)
  PKA {active} = complex of PKA regulatory type II alpha (PRKAR2A), PKA regulatory type II beta (PRKAR2B), PKA catalytic gamma (PRKACG), PKA regulatory type I alpha (PRKAR1A), PKA catalytic beta (PRKACB), PKA regulatory type I beta (PRKAR1B)
Next: step 13, step 18, step 16

13. Complex assembly
BAD/BCL-XL → BAD {active} + BCL-XL (BCL2L1)
Catalysed by: AKT (AKT1) {active} | PKA {active}
Where:
  BAD/BCL-XL = complex of BAD, BCL-XL (BCL2L1)
Next: step 15, step 14, step 19, apoptosis

14. Complex assembly
BCL-XL (BCL2L1) + BAD → BAD/BCL-XL
Next: step 13, apoptosis

15. Complex assembly
BCL-XL (BCL2L1) + BAX → BCL-XL/BAX
Where:
  BCL-XL/BAX = complex of BCL-XL (BCL2L1), BAX

16. Complex assembly
BAD/BCL-2 → BAD {active} + BCL-2 (BCL2)
Catalysed by: AKT (AKT1) {active} | PKA {active}
Where:
  BAD/BCL-2 = complex of BAD, BCL-2 (BCL2)
Next: step 17, step 19, apoptosis

17. Complex assembly
BCL-2 (BCL2) + BAD → BAD/BCL-2
Next: step 16, apoptosis

18.
BAD → BAD {active}
Catalysed by: AKT (AKT1) {active} | PKA {active}
Next: step 19

19. Complex assembly
BAD {active} + 14-3-3 (YWHAH) → BAD/14-3-3
Where:
  BAD/14-3-3 = complex of BAD {active}, 14-3-3 (YWHAH)

20.
PI3K → PI3K {inactive}
Catalysed by: Wortmannin
Where:
  PI3K {inactive} = complex of phosphatidylinositol-4,5-bisphosphate 3-kinase (PIK3CA), PI3K regulatory subunit polypeptide 1 (PIK3R1)

Members (23): ADCY1, AKT1, BAD, BAX, BCL2, BCL2L1, CSF2RB, IGF1, IGF1R, IL3, IL3RA, KIT, KITLG, PDPK1, PIK3CA, PIK3R1, PRKACB, PRKACG, PRKAR1A, PRKAR1B, PRKAR2A, PRKAR2B, YWHAH